CPD-17404 (cpd36930) in ModelSEED biochemistry

formula C20H37OR, charge 0; SMILES *C(=O)CCCCCCCCC/C=C\CCCCCCCC

Synonyms: a [glycerolipid]-(11Z)-eicosenoate; an (11Z)-eicosenoyl-containing glycerolipid

MetaCyc CPD-17404; ChEBI 172956

Formed in:
- H+ + RH + Icosenoyl-CoA <=> CoA + CPD-17404 (rxn47025)
Consumed in:
- O2 + 2 H+ + 2 FERROCYTOCHROME-B5 + CPD-17404 <=> H2O + 2 FERRICYTOCHROME-B5 + CPD-17400 (rxn41445, EC 1.14.18.4)
- O2 + 2 H+ + CPD-17404 + 2 Fe(II)-[cytochrome b5] <=> 2 H2O + a (8Z,11Z)-eicosadienoyl-containing glycerolipid + 2 Fe(III)-[cytochrome b5] (rxn56369)